Data on one enzyme class from the literature (BRENDA)
Reaction: ADP + H2O = IDP + NH3

Su, J.C.; Li, C.C.; Ting, C.C. A new adenylate deaminase from red marine alga Porphyra crispata (1966), Biochemistry, 5, 536-543.
Organisms: Porphyra crispata
Substrates and products: 5'-AMP + H2O -> 5'-IMP + NH3; adenosine + H2O -> inosine + NH3 (28% of the activity with 5'-AMP); ADP + H2O -> IDP + NH3 (72% of the activity with 5'-AMP); ATP + H2O -> ITP + NH3 (69% of the activity with 5'-AMP); NAD+ + H2O -> nicotinamide-hypoxanthine dinucleotide + NH3 (49% of the activity with 5'-AMP)
Metals and ions: Ba2+ (50% of the activation with Ca2+); Ca2+ (enhances activity); Mg2+ (50% of the activation with Ca2+); Mn2+ (activates at acidic pH. At neutral and alkaline pH it acts as inhibitor)
Activators (+): Cl- (activates the deamination of ATP, NAD+, ADP and 5'-AMP to the extent of 40%, 30%, 30% and 14%)
Inhibitors (-): F- (inhibits the deamination of ATP, NAD+, ADP and 5'-AMP to the extent of 90%, 90%, 86% and 80% respectively); Mn2+ (inhibitor at neutral and alkaline pH. Activation at acidic pH); PCMB
KM: 0.047 mM for ADP; 0.047 mM for 5'-AMP; 0.066 mM for ATP; 0.072 mM for NAD+; 0.56 mM for adenosine
pH optimum: 5.4-5.8 (deamination of NAD+); 5.9-6.5 (deamination of ADP); 6 (deamination of ATP); 6.5-7.5 (deamination of adenosine); 6.8 (deamination of 5'-AMP)
Thermal stability: 65 °C (pH 6.4, 6 min, 50% loss of activity. At pH 5.1 and 7.1, more than 90% loss of activity after 5 min); 70 °C (6 min, complete loss of activity)
Storage: -10°C, even a very dilute preparation does not lose any activity after storage for 1 month

Yates, M.G. A non-specific adenine nucleotide deaminase from Desulfovibrio desulfuricans (1969), Biochim. Biophys. Acta, 171, 299-310.
Organisms: Desulfovibrio desulfuricans
Substrates and products: adenosine + H2O => inosine + NH3; ADP + H2O => IDP + NH3; ADP-ribose + H2O => IDP-ribose + NH3; AMP + H2O => IMP + NH3; ATP + H2O => ITP + NH3; dADP + H2O => dIDP + NH3; dAMP + H2O => dIMP + NH3; dATP + H2O => dITP + NH3; deoxyadenosine + H2O => deoxyinosine + NH3; NAD+ + H2O => nicotinamide-hypoxanthine dinucleotide + NH3
Inhibitors (-): 2'-AMP (inhibits deamination of ATP); 3'-AMP (inhibits deamination of ATP); adenosine (inhibits deamination of ATP); Ag+ (0.5 mM, complete inhibition of deamination of ATP); beta,beta-dimethyl glutarate; cacodylate; citrate; Cl-; CN- (non-competitive inhibition at low concentrations); Co2+; CuSO4; F- (non-competitive inhibition at low concentrations); Fe3+; Hg2+ (0.5 mM, complete inhibition of deamination of ATP); Maleate; Mn2+; p-mercuribenzoate; phosphate; succinate; Urea (0.2-1 M); Zn2+
Specific activity: 26.4 µmol/min/mg
pH optimum: 5.5-6.5 (deamination of ATP)
Thermal stability: 22 °C (stable for 3 days at room temperature); 60 °C (5 min, complete loss of activity)
Stability: stable to several cycles of freezing and thawing
Storage: -20°C, indefinitely stable

Rokugawa, K.; Fujishima, A.; Kuninaka, A.; Yoshino, H. Immobilization of adenosine (phosphate) deaminase on ion exchange resins by titanium complex method (1980), J. Ferment. Technol., 58, 583-585.
Organisms: Aspergillus sp.
Substrates and products: 5'-AMP + H2O -> 5'-IMP + NH3
pH optimum: 5.5 (immobilized enzyme); 6 (free enzyme)
Temperature optimum: 55 °C (free and immobilized enzyme)
pH stability: 4.5-5.5 (45°C, 30 min, immobilized enzyme is stable); 5-6 (45°C, 30 min, free enzyme is stable)
Thermal stability: 60 °C (pH 5.5, 30 min, the resisual activity of the free enzyme is 26%, the residual activity of the immobilized enzyme is 44%)

Uchida, H.; Chen, Y.X.; Nagai, H.; Fujisaki, Y.; Harihara, K.; Saka, N.; Kugisaki, Y.; Nomura, A. Distribution of adenosine (phosphate) deaminases with unusual substrate specificity in marine mollusc (1998), Comp. Biochem. Physiol. B, 119, 227-233.
Organisms: Meretrix lusoria, Turbo cornutus
Substrates and products: 2',3'-cAMP + H2O -> 2',3'-cIMP + NH3 [Meretrix lusoria, Turbo cornutus]; 2'-deoxyadenosine + H2O -> 2'-deoxyinosine + NH3 [Turbo cornutus]; 3'-AMP + H2O -> 3'-IMP + NH3 [Meretrix lusoria, Turbo cornutus]; 3'-deoxyadenosine + H2O -> 3'-deoxyinosine + NH3 [Turbo cornutus]; 5'-AMP + H2O -> 5'-IMP + NH3 [Meretrix lusoria]; 5'-AMP + H2O -> 5'-IMP + NH3 (no activity) [Turbo cornutus]; 5'-deoxyadenosine + H2O -> 5'-deoxyinosine + NH3 [Turbo cornutus]; adenosine + H2O -> inosine + NH3 [Meretrix lusoria, Turbo cornutus]; adenosine 3'-phenyl phosphonate + H2O -> inosine 3'-phenylphosphonate + NH3 [Meretrix lusoria, Turbo cornutus]; ADP + H2O -> IDP + NH3 (no activity) [Meretrix lusoria, Turbo cornutus]; ATP + H2O -> ITP + NH3 (no activity) [Meretrix lusoria, Turbo cornutus]
KM: 0.065 mM for 2',3'-Cyclic AMP [Turbo cornutus]; 0.067 mM for 3'-deoxyadenosine [Turbo cornutus]; 0.067 mM for adenosine 3'-phenylphosphonate [Turbo cornutus]; 0.071 mM for 2'-deoxyadenosine [Turbo cornutus]; 0.075 mM for adenosine [Turbo cornutus]; 0.085 mM for 3'-AMP [Turbo cornutus]; 0.094 mM for adenosine [Meretrix lusoria]; 0.11 mM for 3'-AMP [Meretrix lusoria]; 0.12 mM for adenosine 3'-phenylphosphonate [Meretrix lusoria]; 0.13 mM for 2',3'-cAMP [Meretrix lusoria]; 0.65 mM for 5'-deoxyadenosine [Turbo cornutus]
Specific activity: 3.77 µmol/min/mg [Meretrix lusoria]; 126 µmol/min/mg [Turbo cornutus]
Subunits: dimer (2 * 64000, SDS-PAGE) [Turbo cornutus]
Molecular weight: 64000 Da (2 * 64000, SDS-PAGE) [Turbo cornutus]; 140000 Da (gel filtration) [Turbo cornutus]
pH optimum: 4-4.5 (deamination of 3'-AMP) [Meretrix lusoria, Turbo cornutus]; 4.5-6.5 (deamination of 3',5'-cAMP, ADP and ATP) [Turbo cornutus]; 4.5-6.5 (deamination of adenosine, 2',3'-cyclic AMP and adenosine 3'-phenylphosphonate) [Meretrix lusoria]
pH range: 3.5-6.5 (pH 3.5: about 65% of maximal activity, pH 6.5: about 40% of maximal activity, deamination of adenosine 3'-phenylphosphonate. pH 3.5: about 55% of maximal activity, pH 6.5: about 25% of maximal activity, deamination of 2',3'-cyclic AMP) [Turbo cornutus]
Purification: partial [Meretrix lusoria]

Uchida, H.; Narita, Y.; Masuda, A.; Chen, Y.X.; Nomura, A. Recognition of ribose moiety by adenosine (phosphate) deaminase from squid liver (1995), Biosci. Biotechnol. Biochem., 59, 2120-2122.
Organisms: Todarodes pacificus
Substrates and products: 2',3'-cAMP + H2O -> 2',3'-cIMP + NH3; 2'-deoxyadenosine + H2O -> 2'-deoxyinosine + NH3; 3'-deoxyadenosine + H2O -> 3'-deoxyinosine + NH3; 5'-deoxyadenosine + H2O -> 5'-deoxyinosine + NH3 (the enzyme shows much lower activity with 5'-deoxyadenosine than with 2'-deoxyadenosine or 3'-deoxyadenosine); adenosine + H2O -> inosine + NH3; adenosine 3'-phenyl phosphonate + H2O -> inosine 3'-phenylphosphonate + NH3; ApA + H2O -> IpI + NH3 (37.6% of the activity with 2',3'-cAMP); ApC + H2O -> IpC + NH3 (41.8% of the activity with 2',3'-cAMP); ApCpC + H2O -> IpCpC + NH3 (12.1% of the activity with 2',3'-cAMP); ApG + H2O -> IpG + NH3 (30.9% of the activity with 2',3'-cAMP); ApU + H2O -> IpU + NH3 (51.5% of the activity with 2',3'-cAMP); the enzyme deaminates 5'-hydroxyl terminal adenosine residues in dinucleotides and trinucleotides, but not the 3'-hydroxyl terminal one in dinucleotides. The 5'-hydroxyl group of the ribose moiety is necessary for the substrate binding and catalytic activity of the squid enzyme
Inhibitors (-): 3'-IMP (competitive inhibition of deamination of adenosine 3'-phenylphosphonate); adenine (competitive inhibition of deamination of adenosine 3'-phenylphosphonate); Inosine (competitive inhibition of deamination of adenosine 3'-phenylphosphonate); purine riboside (competitive inhibition of deamination of adenosine 3'-phenylphosphonate)
Source tissue: liver

Uchida, H.; Narita, Y.; Masuda, A.; Matsui, Y.; Chen, Y.X.; Takahashi, I.; Maeda, S.; Nomura, A. Purification and some properties of adenosine (phosphate) deaminase from the liver of the squid Todarodes pacificus (1995), Biosci. Biotechnol. Biochem., 59, 1276-1280.
Organisms: Todarodes pacificus
Substrates and products: 2',3'-cAMP + H2O -> 2',3'-cIMP + NH3; 2'-deoxyadenosine + H2O -> 2'-deoxyinosine + NH3; 3'-AMP + H2O -> 3'-IMP + NH3; 5'-AMP + H2O -> 5'-IMP + NH3 (no activity); adenosine + H2O -> inosine + NH3; adenosine 3'-phenyl phosphonate + H2O -> inosine 3'-phenylphosphonate + NH3; ADP + H2O -> IDP + NH3 (no activity); ATP + H2O -> ITP + NH3 (no activity)
KM: 0.11 mM for 2',3'-cAMP (pH 4.0, at 25°C); 0.14 mM for adenosine 3'-phenylphosphonate (pH 4.0, at 25°C); 0.27 mM for 2'-deoxyadenosine (pH 4.0, at 25°C); 0.31 mM for adenosine (pH 4.0, at 25°C); 0.34 mM for 3'-AMP (pH 4.0, at 25°C)
Specific activity: 76.3 µmol/min/mg
Source tissue: liver
Subunits: dimer (2 * 60000, SDS-PAGE)
Molecular weight: 60000 Da (2 * 60000, SDS-PAGE); 140000 Da (gel filtration)
pH optimum: 3.5-4 (deamination of adenosine 3'-phenylphosphonate); 4 (deamination of 2',3'-cAMP and 3'-AMP); 5.5 (deamination of adenosine and 2'-deoxyadenosine)
pH range: 2.5-7 (pH 2.5: about 55% of maximal activity at pH 2.5 and at pH 7.0)
pH stability: 6-7 (below 37°C, 20 mM phosphate buffer, stable)
Storage: 4°C, stable for 2 month

Carvalho, L.B.; Oliveira, E.A.; Silva, M.P.C.; Accioly, L.G.A. IMP synthesis using immobilized adenosine (phosphate) deaminase (1988), Appl. Biochem. Biotechnol., 19, 21-25.
Organisms: Biomphalaria glabrata
Stability: enzyme immobilized in polyacrylamide beads, the column is used several times over a 3 months period, no loss of activity

Chew, B.; Fisk, I.; Fray, R.; Tucker, G.; Bodi, Z.; Ferguson, A.; Xia, W.; Seymour, G. The effect of adenosine monophosphate deaminase overexpression on the accumulation of umami-related metabolites in tomatoes (2017), Plant Cell Rep., 36, 81-87 .
Organisms: Solanum lycopersicum
Function: metabolism (transgenic Solanum lycopersicum lines over expressing AMP deaminase under the control of a fruit-specific promoter show substantially enhanced levels of AMP deaminase expression in comparison to the wild-type control. Elevated AMP deaminase levels results in the reduced accumulation of glutamate and increased levels of the umami nucleotide GMP)

Enzyme: EC 3.5.4.17: adenosine-phosphate deaminase.
Class: Hydrolases > Acting on carbon-nitrogen bonds, other than peptide bonds > In cyclic amidines
Synonyms: adenine nucleotide deaminase, adenosine (phosphate) deaminase, adenylate deaminase
BRENDA pathways: purine metabolism
KEGG pathways: Biosynthesis of secondary metabolites; Purine metabolism
MetaCyc pathways: adenosine nucleotides degradation I; purine deoxyribonucleosides degradation I; purine deoxyribonucleosides degradation II
Yates 1969, Protein: var. azotovorans strain Berre S
Chew 2017, Protein: cv. Micro Tom. Generation of transgenic Solanum lycopersicum lines over expressing AMP deaminase under the control of a fruit-specific promoter, which show substantially enhanced levels of AMP deaminase expression in comparison to the wild-type control